intracellular multiplication protein IcmV
KEGG ortholog K12223
Symbol: icmV
